MNXR176362: [(1->6)-alpha-D-xylo]-(1->4)-beta-D-glucan glucanohydrolase

Reaction: Xyloglucan-tetraose (MNXM731530) = Xyloglucan (MNXM737856) + H2O (WATER)
Not balanced or not checked.
Compounds:
- Xyloglucan-tetraose (MNXM731530; seedM:cpd28357), C39H63O33*3, charge 0, SMILES [*]O[C@H]1[C@@H](OC[C@H]2O[C@@H](O[C@H]3[C@H](O)[C@@H](O)[C@H](O[C@H]4[C@H](O)[C@@H](O)[C@H](O[C@H]5[C@H](O)[C@@H](O)[C@H](O)O[C@@H]5CO)O[C@@H]4CO[C@H]4OC[C@@H](O)[C@H](O)[C@H]4O[*])O[C@@H]3CO[C@H]3OC[C@@H](O)[C@H](O)[C@H]3O[*])[C@H](O)[C@@H](O)[C@@H]2O)OC[C@@H](O)[C@@H]1O
- Xyloglucan (MNXM737856; seedM:cpd28355), C39H61O33*5, charge 0, SMILES [*]O[C@@H]1O[C@H](CO)[C@@H](O[C@@H]2O[C@H](CO[C@H]3OC[C@@H](O)[C@H](O)[C@H]3O[*])[C@@H](O[C@@H]3O[C@H](CO[C@H]4OC[C@@H](O)[C@H](O)[C@H]4O[*])[C@@H](O[C@@H]4O[C@H](CO[C@H]5OC[C@@H](O)[C@H](O)[C@H]5O[*])[C@@H](O[*])[C@H](O)[C@H]4O)[C@H](O)[C@H]3O)[C@H](O)[C@H]2O)[C@H](O)[C@H]1O
- H2O (WATER; mnx:WATER), H2O, charge 0, SMILES [H]O[H]
EC numbers: 3.2.1.-

The same reaction in each source database:
- ModelSEED rxn22754 ([(1->6)-alpha-D-xylo]-(1->4)-beta-D-glucan glucanohydrolase; RXN-12294.c; xyloglucan-specific endo-beta-1,4-glucanase (cellotetraose-forming)): H2O + Xyloglucan = Xyloglucan-tetraose
